Cefoperazone (cpd04233) in ModelSEED biochemistry

formula C25H26N9O8S2, charge -1, mass 644.0; SMILES CCN1CCN(C(=O)N[C@@H](C(=O)N[C@@H]2C(=O)N3C(C(=O)[O-])=C(CSc4nnnn4C)CS[C@H]23)c2ccc(O)cc2)C(=O)C1=O; InChIKey GCFBRXLSHGKWDP-XCGNWRKASA-M

KEGG C06883; MetaCyc CPD-19953

Formed in:
- H2O [inside] + ATP [inside] + Cefoperazone [inside] => ADP [inside] + Phosphate [inside] + H+ [inside] + Cefoperazone [outside] (rxn45025)